ACYP1 (Homo sapiens): relations recorded in Recon X
The pairs below are inferred automatically from reactions and complexes. Any citations are for those, not for the pair itself.

ACYP1 catalyses a step that follows the step catalysed by BPGM [PMID 3039264, 7796909, 15949708, 17052986]; GAPDH [PMID 3039264, 7796909, 10714828]; GAPDHS [PMID 3039264, 7796909, 10714828]; PGAM1 [PMID 3039264, 7796909, 15949708, 17052986].
ACYP1 catalyses a step that precedes the step catalysed by BPGM [PMID 254224, 3039264, 7796909, 28245076, 28245077]; PGAM1 [PMID 254224, 3039264, 7796909, 28245076, 28245077]; PHGDH [PMID 3039264, 7796909, 10713460].
ACYP1 controls consumption of 3-phosphonato-D-glyceroyl phosphate(4-) [PMID 3039264, 7796909].
ACYP1 controls production of 3-phosphonato-D-glycerate(3-) [PMID 3039264, 7796909].